Organism: Streptococcus equi subsp. zooepidemicus (strain MGCS10565)

Sub-pathway: (S)-dihydroorotate from bicarbonate
Step 2 of 3: Aspartate carbamoyltransferase catalytic subunit, gene pyrB (Sez_1125), UniProt B4U3B0, EC 2.1.3.2
  carbamoyl phosphate + L-aspartate = N-carbamoyl-L-aspartate + phosphate + H(+) [RHEA:20013]
  Function: Catalyzes the condensation of carbamoyl phosphate and aspartate to form carbamoyl aspartate and inorganic phosphate, the committed step in the de novo pyrimidine nucleotide biosynthesis pathway.
  Evidence for the pathway: by sequence model

Sub-pathway: UMP from orotate
Step 2 of 2: Orotidine 5'-phosphate decarboxylase, gene pyrF (Sez_1159), UniProt B4U3E1, EC 4.1.1.23
  orotidine 5'-phosphate + H(+) = UMP + CO2 [RHEA:11596]
  Evidence for the pathway: by sequence model

Pathway: UMP biosynthesis via de novo pathway (pyrimidine metabolism) in Streptococcus equi subsp. zooepidemicus (strain MGCS10565).
